Relations of Homo sapiens ATP6V1G3 in Recon X, through Pathway Commons
The pairs below are inferred automatically from reactions and complexes. Any citations are for those, not for the pair itself.

ATP6V1G3 catalyses a step that follows the step catalysed by ABTB2 [PMID 1657986, 10224039, 12054464, 12628346]; AQP8 [PMID 10224039, 12628346, 15749715]; CA1 [PMID 120192, 234739, 1554744, 2169869, 3080418, 4994926 and 21 more]; CA12 [PMID 7574487, 10224039, 11101628, 11172051, 11676494, 12628346 and 1 more]; CA13 [PMID 120192, 234739, 1554744, 2169869, 3080418, 4994926 and 21 more]; CA2 [PMID 120192, 234739, 1554744, 2169869, 3080418, 4994926 and 21 more]; CA3 [PMID 120192, 234739, 1554744, 2169869, 3080418, 4994926 and 21 more]; CA4 [PMID 7574487, 10224039, 11101628, 11172051, 11676494, 12628346 and 1 more]; CA7 [PMID 120192, 234739, 1554744, 2169869, 3080418, 4994926 and 21 more]; CA9 [PMID 7574487, 10224039, 11101628, 11172051, 11676494, 12628346 and 1 more]; CAT [PMID 1657986, 10224039, 12054464, 12628346]; ITPA [PMID 10224039, 10727395, 12628346]; NME1 [PMID 10224039, 12628346]; NME1-NME2 [PMID 10224039, 12628346]; NME2 [PMID 10224039, 12628346]; NME3 [PMID 10224039, 12628346]; NME4 [PMID 10224039, 12628346]; NME5 [PMID 10224039, 12628346]; NME6 [PMID 10224039, 12628346]; NME7 [PMID 10224039, 12628346]; NUDT2 [PMID 7767787, 9479504, 10224039, 12628346]; PKLR [PMID 1896471, 2040271, 3126495, 10224039, 11960989, 12628346 and 5 more]; PKM [PMID 1896471, 2040271, 3126495, 10224039, 11960989, 12628346 and 5 more]; SGPL1 [PMID 1459, 8132483, 10224039, 12628346, 14598172, 18406340]; SLC25A19 [PMID 10224039, 11226231, 12628346].
ATP6V1G3 catalyses a step that follows the step catalysed by SLC25A4 [PMID 2648994, 5840415, 5857365, 9587671, 10224039, 11809823 and 4 more]; SLC5A1 [PMID 2490366, 8063771, 10224039, 11024018, 11034615, 12628346 and 1 more]; TMEM54 [PMID 10224039, 12628346].
ATP6V1G3 catalyses a step that precedes the step catalysed by AK1 [PMID 40615, 10224039, 11912132, 12628346, 17662945]; AK5 [PMID 9434148, 10224039, 12628346]; AK7 [PMID 10224039, 12628346]; GUK1 [PMID 177353, 211390, 6248551, 8663313, 10224039, 12628346 and 1 more]; MTAP [PMID 2543672, 3091600, 6785752, 10224039, 12628346, 16000004 and 2 more]; NME1 [PMID 10224039, 12628346]; NME1-NME2 [PMID 10224039, 12628346]; NME2 [PMID 10224039, 12628346]; NME3 [PMID 10224039, 12628346]; NME4 [PMID 10224039, 12628346]; NME5 [PMID 10224039, 12628346]; NME6 [PMID 10224039, 12628346]; NME7 [PMID 10224039, 12628346]; PKLR [PMID 1896471, 2040271, 3126495, 10224039, 11960989, 12628346 and 5 more]; PKM [PMID 1896471, 2040271, 3126495, 10224039, 11960989, 12628346 and 5 more]; PYGB [PMID 2667896, 3346228, 10224039, 10949035, 12628346, 17662945]; PYGL [PMID 2667896, 3346228, 10224039, 10949035, 12628346, 17662945]; PYGM [PMID 2667896, 3346228, 10224039, 10949035, 12628346, 17662945]; RRM1 [PMID 10224039, 12628346, 14729598]; RRM2 [PMID 10224039, 12628346, 14729598]; SGPL1 [PMID 1459, 8132483, 10224039, 12628346, 14598172, 18406340]; SLC25A4 [PMID 2648994, 5840415, 5857365, 9587671, 10224039, 11809823 and 4 more]; TMEM54 [PMID 10224039, 12628346].
ATP6V1G3 controls consumption of ATP(4-) [PMID 10224039, 12628346, 17662945]; water [PMID 10224039, 12628346, 17662945].
ATP6V1G3 controls production of ADP [PMID 10224039, 12628346]; hydrogenphosphate [PMID 10224039, 12628346, 17662945]; proton [PMID 10224039, 12628346].
ATP6V1G3 is in a complex with ATP6V1A; ATP6V1B1; ATP6V1B2; ATP6V1C1; ATP6V1C2; ATP6V1D; ATP6V1E1; ATP6V1E2; ATP6V1F; ATP6V1H.